Comparative analysis of genes in regeneration-related signaling pathways of regenerative animals
Wnt Signaling Pathway Linked to Intestinal Regeneration via Evolutionary Patterns and Gene Expression in the Sea Cucumber Apostichopus japonicus. Jianbo Yuan, et al. Front Genet. 2019;10:112. PMC6390002, F2

Comparative analysis of genes in regeneration-related signaling pathways of regenerative animals. The comparative analysis are performed on seven regeneration-related signaling pathways of six species. The genes present in genomes are markered in green background, and the genes absent in genomes are markered in other colors according to the legends.

Candidate Homo sapiens genes, from OCR of the figure and alias matching: TBX3, LIFR, LIF, STAT3, SOX2, GRB2, FGF2, NANOG, BMP4, DUSP9, SMAD2, SMAD3, NODAL, APC, GSK3B, CTNNB1, TCF3, LATS1, LATS2, MST1, SMO
